Pathway figure: IFN-JAK-STAT signaling pathway
Paper: Transcriptional and Chromatin Regulation in Interferon and Innate Antiviral Gene Expression. Nancy Au-Yeung, et al. Cytokine Growth Factor Rev. 2018 Dec;44:11-17. PMC6281172, F2
Automatic matches of the figure's words to Homo sapiens gene names (unchecked): IFNAR2, IFNAR1, JAK1, TYK2, STAT2, IRF9, STAT1, BRD4, BRD2, MED14

Caption: Illustrations of the canonical ISGF3 signaling system at steady state (left) and following type I IFN-stimulation (right). Prior to IFN stimulation, transmembrane IFNAR1/2 receptor chains are associated with TYK2 and JAK1 kinases, and latent factors STAT1 and STAT2 are present in the cytoplasm. IRF9 associates with STAT2 in the cytoplasm and also shuttles into the nucleus. Histones H2A.Z and H3.3 occupy transcriptionally silent ISG promoters. IFN binding to the receptor complex (right) induces oligomerization and phosphorylation of the receptor chains, generating docking sites for the latent STAT proteins’ SH2 domains, resulting in phosphorylation of STAT2 Y690 and STAT1 Y701. Phosphorylated STAT1 and STAT2 undergo SH2-mediated dimerization and along with IRF9 form the ISGF3 complex. ISGF3 translocates into the nucleus, where it binds to the ISRE at ISG promoters and recruits coactivators relevant to histone modification, chromatin remodeling, and Pol II activation, including GCN5 and BRD2 that remodel the H2A.Z-containing nucleosome, MED14 to recruit Pol II for activating ISG transcription, and histone H3.3 is deposited at ISG gene bodies. The roles for essential co-activators RVB1, RVB2, CBP, BRG1, and HDACs are poorly understood.
